EC 3.4.19.2: peptidyl-glycinamidase

Other names: carboxyamidase; peptidyl carboxyamidase
Class: Hydrolases (EC 3.-.-.-) > Acting on peptide bonds (peptidases) (EC 3.4.-.-) > Omega peptidases (EC 3.4.19.-)
Reaction catalysed:
- Cleavage of C-terminal glycinamide from polypeptides
Comments:
- Inactivates vasopressin and oxytocin by splitting off glycinamide.
- Also cleaves ester substrates of trypsin and chymotrypsin.
- Although glycinamide is by far the preferred leaving group, other aminoacylamides may also be released, e.g. phenylalaninamide.
- The toad skin enzyme is inhibited by diisopropyl fluorophosphate.
- Formerly EC 3.4.15.2.
